9-phenanthrol
Rattus norvegicus, Comparative Toxicogenomics Database, MeSH C091375

9-phenanthrol results in increased secretion of protein:
- Ins1 (PMID 29098165)

Interactions in context:
- 9-phenanthrol inhibits the reaction [Metribolone binds to AR protein] (PMID 3695475)
- 9-phenanthrol inhibits the reaction [[GCG protein co-treated with Glucose] results in increased secretion of INS1 protein] (PMID 29098165)
- 9-phenanthrol inhibits the reaction [Glucose results in increased secretion of INS1 protein] (PMID 29098165)

Effects on cell and tissue processes:
- 9-phenanthrol affects action potential, in Heart Atria (PMID 23954346)
- 9-phenanthrol affects calcium-mediated signaling, in Molar, Dental Pulp, Stem Cells, Cells, Cultured (PMID 28758259)
- 9-phenanthrol affects the reaction [Adenosine Triphosphate affects calcium-mediated signaling], in Molar, Dental Pulp, Stem Cells, Cells, Cultured, Intracellular Space (PMID 28758259)
- 9-phenanthrol affects the reaction [[[Adenosine Triphosphate affects cellular calcium ion homeostasis] which results in increased abundance of Calcium] which affects calcium-mediated signaling], in Molar, Dental Pulp, Stem Cells, Cells, Cultured, Intracellular Space (PMID 28758259)
- 9-phenanthrol results in increased cell death, in Molar, Dental Pulp, Stem Cells, Cells, Cultured (PMID 28758259)
- 9-phenanthrol results in decreased cell population proliferation, in Molar, Dental Pulp, Stem Cells, Cells, Cultured (PMID 28758259)
- 9-phenanthrol affects cellular calcium ion homeostasis, in Urinary Bladder, Muscle, Smooth, Cells, Cultured, Intracellular Space (PMID 23283997)
- [9-phenanthrol affects cellular calcium ion homeostasis] which results in decreased abundance of Calcium, in Urinary Bladder, Muscle, Smooth, Cells, Cultured, Intracellular Space (PMID 23283997)
- 9-phenanthrol inhibits the reaction [[Norepinephrine affects cellular calcium ion homeostasis] which results in increased abundance of Calcium], in Muscle, Skeletal, Arteries, Intracellular Space (PMID 35163382)
- 9-phenanthrol inhibits the reaction [[[Norepinephrine results in increased vasoconstriction] which affects cellular calcium ion homeostasis] which results in increased abundance of Calcium], in Muscle, Skeletal, Arteries, Intracellular Space (PMID 35163382)
- [9-phenanthrol results in decreased channel activity] which affects cellular calcium ion homeostasis, in Urinary Bladder, Muscle, Smooth, Cells, Cultured, Intracellular Space (PMID 23283997)
- [[9-phenanthrol results in decreased channel activity] which affects cellular calcium ion homeostasis] which results in decreased abundance of Calcium, in Urinary Bladder, Muscle, Smooth, Cells, Cultured, Intracellular Space (PMID 23283997)
- 9-phenanthrol affects channel activity, in Dental Pulp, Stem Cells, Cells, Cultured, Intracellular Space (PMID 28758259)
- 9-phenanthrol inhibits the reaction [Carbachol results in increased channel activity], in Urinary Bladder, Muscle, Smooth, Cells, Cultured (PMID 24037125)
- 9-phenanthrol inhibits the reaction [uridine-5'-O-(3-thiotriphosphate) results in increased channel activity], in Parenchymal Tissue, Arterioles, Muscle, Smooth (PMID 25099756)
- 9-phenanthrol inhibits the reaction [Uridine Diphosphate results in increased channel activity], in Parenchymal Tissue, Arterioles, Muscle, Smooth (PMID 25099756)
- 9-phenanthrol results in decreased channel activity, in Urinary Bladder, Muscle, Smooth, Cells, Cultured (PMID 23283997, 24037125)
- 9-phenanthrol inhibits the reaction [(3,4,5-trimethoxy-N-(2-methoxyethyl)-N-(4-phenyl-2-thiazolyl)benzamide results in increased chloride channel activity], in Cerebral Arteries, Muscle Cells (PMID 25573456)
- 9-phenanthrol inhibits the reaction [Calcium results in increased chloride channel activity], in Cerebral Arteries, Muscle Cells (PMID 25573456)
- 9-phenanthrol affects heart contraction, in Heart Atria (PMID 23954346)
- 9-phenanthrol affects membrane depolarization, in Brain, Neurons (PMID 28713246)
- 9-phenanthrol affects membrane depolarization, in Mesenteric Arteries (PMID 25323322)
- 9-phenanthrol affects membrane depolarization, in Mesenteric Arteries, Endothelial Cells (PMID 25323322)
- 9-phenanthrol inhibits the reaction [uridine-5'-O-(3-thiotriphosphate) results in increased membrane depolarization], in Parenchymal Tissue, Arterioles, Muscle, Smooth (PMID 25099756)
- 9-phenanthrol inhibits the reaction [Uridine Diphosphate results in increased membrane depolarization], in Parenchymal Tissue, Arterioles, Muscle, Smooth (PMID 25099756)
- [Apamin co-treated with TRAM 34] inhibits the reaction [9-phenanthrol affects membrane depolarization], in Mesenteric Arteries (PMID 25323322)
- Cromakalim inhibits the reaction [[Apamin co-treated with TRAM 34] inhibits the reaction [9-phenanthrol affects membrane depolarization]], in Mesenteric Arteries (PMID 25323322)
- Glyburide inhibits the reaction [9-phenanthrol affects membrane depolarization], in Mesenteric Arteries (PMID 25323322)
- TRAM 34 inhibits the reaction [9-phenanthrol affects membrane depolarization], in Mesenteric Arteries (PMID 25323322)
- TRAM 34 inhibits the reaction [9-phenanthrol affects membrane depolarization], in Mesenteric Arteries, Endothelial Cells (PMID 25323322)
- 9-phenanthrol affects monoatomic cation channel activity, in Cerebral Arteries, Myocytes, Smooth Muscle (PMID 22153976)
- 9-phenanthrol affects monoatomic cation channel activity, in Cerebral Arteries, Myocytes, Smooth Muscle, Cells, Cultured (PMID 20427713)
- 9-phenanthrol results in decreased monoatomic cation channel activity, in Cerebral Arteries, Myocytes, Smooth Muscle (PMID 20826763)
- 9-phenanthrol affects regulation of heart rate, in Cardiovascular System (PMID 35163382)
- 9-phenanthrol affects regulation of synaptic activity, in Embryo, Mammalian, Spinal Cord (PMID 32410961)
- 9-phenanthrol results in decreased smooth muscle contraction, in Urinary Bladder, Muscle, Smooth (PMID 23283997)
- 9-phenanthrol inhibits the reaction [Arsenic Trioxide inhibits the reaction [Acetylcholine inhibits the reaction [Phenylephrine results in increased vasoconstriction]]], in Mesenteric Arteries (PMID 31054354)
- 9-phenanthrol inhibits the reaction [Calcimycin results in increased vasoconstriction], in Muscle, Skeletal, Arteries (PMID 35163382)
- 9-phenanthrol inhibits the reaction [Norepinephrine results in increased vasoconstriction], in Muscle, Skeletal, Arteries (PMID 35163382)
- 9-phenanthrol inhibits the reaction [Norepinephrine results in increased vasoconstriction], in Mesenteric Arteries (PMID 35163382)
- 9-phenanthrol inhibits the reaction [Phenylephrine results in increased vasoconstriction], in Mesenteric Arteries (PMID 25323322)
- 9-phenanthrol inhibits the reaction [Potassium Chloride results in increased vasoconstriction], in Muscle, Skeletal, Arteries (PMID 35163382)
- 9-phenanthrol inhibits the reaction [Potassium Chloride results in increased vasoconstriction], in Mesenteric Arteries (PMID 35163382)
